All-trans-Retinyl-Esters (cpd22351) in ModelSEED biochemistry

formula C21H29O2R, charge 0; SMILES *C(=O)OC/C=C(C)/C=C/C=C(C)/C=C/C1=C(C)CCCC1(C)C

Synonyms: an all-trans-retinyl ester

MetaCyc All-trans-Retinyl-Esters

Formed in:
- Lecithin + CRPB-all-trans-Retinol <=> 2-Acylglycero-Phosphocholines + All-trans-Retinyl-Esters + Cellular-Retinol-Binding-Proteins (rxn17456, EC 2.3.1.135)
- Retinol + ACYL-COA <=> CoA + All-trans-Retinyl-Esters (rxn20775, EC 2.3.1.76)
Consumed in:
- H2O + All-trans-Retinyl-Esters <=> 11-cis-Retinol + Fatty-Acids (rxn22992, EC 3.1.1.64)
- H2O + All-trans-Retinyl-Esters <=> H+ + Retinol + Long-Chain-Fatty-Acids (rxn23012, EC 3.1.1.1)
- H2O + All-trans-Retinyl-Esters <=> 13-cis-Retinol + Fatty-Acids (rxn23013, EC 3.1.1.90)
- H2O + All-trans-Retinyl-Esters <=> Retinol + Fatty-Acids (rxn41148)